MNXR184807: reaction in the MetaNetX namespace

Reaction: glyoxal (MNXM11726) + CO2 (MNXM13) + succinate (MNXM25) + DNA-Adenines (MNXM511574) = 2-oxoglutarate (MNXM1368744) + O2 (MNXM735438) + 1,N6-ethenoadenine in DNA (MNXM743734) + H2O (WATER)
Mass and charge balanced.
Compounds:
- glyoxal (MNXM11726; chebi:34779), C2H2O2, charge 0, SMILES O=CC=O
- CO2 (MNXM13; chebi:16526), CO2, charge 0, SMILES O=C=O
- succinate (MNXM25; chebi:30031), C4H4O4, charge -2, SMILES O=C([O-])CCC(=O)[O-]
- DNA-Adenines (MNXM511574; seedM:cpd26887), C10H11N5O9P2*2, charge -2, SMILES [*]OP(=O)([O-])OC[C@H]1O[C@@H](N2C=NC3=C(N)N=CN=C32)C[C@@H]1OP(=O)([O-])O[*]
- 2-oxoglutarate (MNXM1368744; chebi:16810), C5H4O5, charge -2, SMILES O=C([O-])CCC(=O)C(=O)[O-]
- O2 (MNXM735438; chebi:15379), O2, charge 0, SMILES O=O
- 1,N6-ethenoadenine in DNA (MNXM743734; metacycM:1iNisup6sup-ethenoadenine-in-DNA), C12H11N5O9P2*2, charge -2, SMILES [*]OP(=O)([O-])OC[C@H]1O[C@@H](N2C=NC3=C2N=CN2C=CN=C32)C[C@@H]1OP(=O)([O-])O[*]
- H2O (WATER; mnx:WATER), H2O, charge 0, SMILES [H]O[H]

The same reaction in each source database:
- ModelSEED rxn42817: H2O + O2 + 2-Oxoglutarate + 1iNisup6sup-ethenoadenine-in-DNA = CO2 + Succinate + Glyoxal + DNA-Adenines
